Regulon: glmS regulon
Species: Bacillus amyloliquefaciens FZB42
Database: RegPrecise 3
Biological process: Amino sugar metabolism
Effector: Glucosamine-6-phosphate
Regulator family: RF00234
Regulog: glmS - Bacillales
Regulator type: RNA regulatory element
Size: 1 genes in 1 operons
Method: comparative genomics reconstruction; positions are relative to the first gene's start codon

Regulated operons:
- glmS. Element: TTATAATTACAGCGC... at -260 (score 131.7). Genes: glmS (RBAM_002320): Glucosamine--fructose-6-phosphate aminotransferase [isomerizing] (EC 2.6.1.16).
